TSR2 (TSR2, 20S rRNA accumulation, homolog (S. cerevisiae))
Signalling relations curated in SPIKE. Organism: Homo sapiens.

Interacts with: RPS26 (Y2H) [PMID 17145710]